Compound: Chamissonin diacetate
KEGG compound C09356

Properties:
* Formula: C19H24O6
* Exact mass: 348.1573
* Mol weight: 348.39

Classification:
* Phytochemical compounds > Terpenoids > Sesquiterpenoids (C15) > Germacrenes

Cross-references:
* CAS: 24112-95-6
* PubChem: 11547
* ChEBI: 3575
* KNApSAcK: C00003229
* NIKKAJI: J2.769.737B
